Relations of Homo sapiens PRPS1L1 in HumanCyc, through Pathway Commons
The pairs below are inferred automatically from reactions and complexes. Any citations are for those, not for the pair itself.

PRPS1L1 catalyses a step that follows the step catalysed by NUDT5 [PMID 4328836, 17052728, 18462755, 21389046, 25692488, 27257257]; PGM2 [PMID 4328836, 17804405]; RPIA [PMID 4328836, 14988808].
PRPS1L1 catalyses a step that precedes the step catalysed by AK1; AK2 [PMID 4328836, 5484814, 6182143]; AK3; AK4; AK5 [PMID 10215863]; AK7; AK8; AMPD1 [PMID 1429593, 4328836, 9857047]; AMPD2 [PMID 1429593, 4328836, 7646062, 9857047, 15646034]; AMPD3 [PMID 1429593, 4328836, 9857047]; APRT [PMID 457664, 865583, 1746557, 3343350, 4328836, 7056730 and 3 more]; HPRT1 [PMID 1282899, 2738157, 4328836, 5767308, 6093778, 6300847 and 3 more]; NAMPT [PMID 4328836, 8289818, 16783377]; NAPRT [PMID 4328836, 4349867, 13563527, 17604275]; NT5C1A [PMID 8967393, 11133996]; NT5C1B [PMID 4328836, 11690631, 12750059]; NT5C2; NT5C3A; NT5E; PPAT [PMID 762062, 4328836, 4348202, 4726295, 8106516, 8380692 and 1 more]; QPRT [PMID 4328836, 9473669, 17868694]; UMPS [PMID 4328836, 6893554, 8631878, 9042911, 18184586].